cetn4 (ZFIN:ZDB-GENE-030826-21)
Organism: Danio rerio
Type: Gene Ontology causal activity model

Annotated activities:
- cetn4 acts causally upstream of or within interkinetic nuclear migration [PMID 19766571]
- cetn4 acts causally upstream of or within microtubule cytoskeleton organization [PMID 19766571]
- cetn4 acts causally upstream of or within cilium assembly [PMID 22142866]